Possible Homo sapiens genes, matched automatically to the figure's text: IL6, OSM, GRB2, STAT3, TTN

Caption: Members of the IL-6 cytokine family bind to a common receptor subunit, gp130, which either homo-or hetero-dimerizes upon ligand binding. JAK proteins are auto- and trans-phosphorylated and phosphorylate one of four tyrosine residues on the intracellular portion of the gp130 subunit. JAK protein activation results in downstream signal transduction through both the MAPK and STAT-3 pathways. Receptor interactions with the adaptor proteins SHC and Grb2 activate the MEK-ERK pathway. Alternatively, STAT-3 monomers are recruited to the receptor, become tyrosine phosphorylated and dimerize through their SH2 domains. STAT-3 dimers translocate to the nucleus and bind to consensus sequences in the promoters of genes including VEGF, MMP-9, IL-6, and SOCS-3.
Paper: STAT-3: A Molecular Hub for Signaling Pathways in Gliomas. Emily C. Brantley, et al. Mol Cancer Res. ;6(5):10.1158/1541-7786.MCR-07-2180. PMC3886801, Figure 2
Pathway figure: STAT-3: A Molecular Hub for Signaling Pathways in Gliomas
